ADRB3: pathway-derived functional interactions
Reactome functional interaction network. Organism: Homo sapiens.

ADRB3 acts on and is acted on by [activation] ADRB1, ADRB2.
ADRB3 is acted on by [catalysis, same complex, shared input] GNAS, GNB1, GNG2.
ADRB3 is acted on by [catalysis, shared input] ADORA2B.
ADRB3 is acted on by [catalysis] GRK1, GRK2, GRK3, GRK4, GRK5, GRK6, GRK7.
ADRB3 is acted on by [expression control] ATF1, CREB1.
ADRB3 is functionally linked, without direction, to [same complex, shared input] ARRB1, ARRB2, GNAL, GNG10, GNG12, GNG3, GNG4, GNG5, GNG7, GNG8, GNGT1, GNGT2.